Reaction: D-glutamate + Carboxylic acid = an N-(long-chain-fatty-acyl)-L-glutamate + H2O
Not balanced or not checked.

The same reaction in each source database:
- ModelSEED: H2O + N-Acyl-D-glutamate = Carboxylic acid + D-Glutamate

Names: N-Acyl-D-glutamate amidohydrolase; R01581; N-acyl-D-glutamate deacylase
EC numbers: 3.5.1.82 (N-acyl-D-glutamate deacylase)
Source identifiers: ModelSEED rxn01155
MetaNetX MNXR147373
